Lipoprotein biosynthesis (diacylglyceryl transfer): steps and enzymes across species

Class: Protein modification. Curated in 533 organisms.

Members:
- Phosphatidylglycerol--prolipoprotein diacylglyceryl transferase (EC 2.5.1.145), 530 proteins: L-cysteinyl-[prolipoprotein] + a 1,2-diacyl-sn-glycero-3-phospho-(1'-sn-glycerol) = an S-1,2-diacyl-sn-glyceryl-L-cysteinyl-[prolipoprotein] + sn-glycerol 1-phosphate + H(+)
- Phosphatidylglycerol--prolipoprotein diacylglyceryl transferase 1 (EC 2.5.1.145), 3 proteins: L-cysteinyl-[prolipoprotein] + a 1,2-diacyl-sn-glycero-3-phospho-(1'-sn-glycerol) = an S-1,2-diacyl-sn-glyceryl-L-cysteinyl-[prolipoprotein] + sn-glycerol 1-phosphate + H(+)
- Phosphatidylglycerol--prolipoprotein diacylglyceryl transferase 2 (EC 2.5.1.145), 3 proteins: L-cysteinyl-[prolipoprotein] + a 1,2-diacyl-sn-glycero-3-phospho-(1'-sn-glycerol) = an S-1,2-diacyl-sn-glyceryl-L-cysteinyl-[prolipoprotein] + sn-glycerol 1-phosphate + H(+)
